SL biosynthesis: Glycolipid transport by PLEKHA8 RHEA:77263 (Human)
GO-CAM causal activity model. Organism: Homo sapiens.

Steps, upstream to downstream:
1. protein-membrane adaptor activity, enabled by ACBD3 [direct assay: PMID 27009356]
   input: PI4KB [PMID 27009356]
   occurs in: cytoplasmic side of trans-Golgi network membrane [PMID 27009356]
   part of: Golgi organization [PMID 29750412]
   directly positively regulates (+) step 2 (PI4KB 1-phosphatidylinositol 4-kinase activity) [direct assay: PMID 27009356]
2. 1-phosphatidylinositol 4-kinase activity, enabled by PI4KB [direct assay: PMID 11277933]
   1-phosphatidyl-1D-myo-inositol (located in cytoplasmic side of trans-Golgi network membrane) => 1-phosphatidyl-1D-myo-inositol 4-phosphate(3-) [PMID 11277933]
   occurs in: cytoplasmic side of trans-Golgi network membrane [PMID 17687330]
3. G protein activity, enabled by ARF1 [direct assay: PMID 17687330]
   occurs in: cytoplasmic side of trans-Golgi network membrane [PMID 17687330]
   part of: protein localization to Golgi membrane (part of glycolipid transport) [PMID 17687330]
   directly positively regulates (+) step 4 (PLEKHA8 cerebroside transfer activity) [mutant phenotype: PMID 12668765]
4. cerebroside transfer activity, enabled by PLEKHA8 [direct assay: PMID 17687330]
   beta-D-glucosyl-N-octadecanoylsphingosine (located in cytoplasmic side of cis-Golgi network membrane) => beta-D-glucosyl-N-octadecanoylsphingosine (located in cytoplasmic side of trans-Golgi network membrane) [PMID 17687330]
   occurs in: cytosol [GO_REF:0000033]
   part of: glycolipid transport (part of globoside biosynthetic process) [PMID 17687330]
   small-molecule activator (+): 1-phosphatidyl-1D-myo-inositol 4-phosphate(3-)

Gene products: ACBD3, ARF1, PI4KB, PLEKHA8